γ-glutamyl cycle (plant pathway)

Organisms with evidence: Arabidopsis thaliana
Source: PlantCyc 17.0

Identifier: PWYQT-4470
Pathway class: γ-Glutamyl Cycles
Linked pathways: glutathione -> glutathione biosynthesis
References: PMID 7937837, 18768907, 1112810, 16660609

Reaction steps:
1. glutathione => 5-oxo-L-proline + L-cysteinylglycine (RXNQT-4304)
   enzyme: glutathione γ-glutamyl cyclotransferase [Arabidopsis thaliana], gene not recorded; evidence: PMID 18768907, 15063747, 17261077. Note: γ-glutamyl cyclotransferases (GGCs), capable of catalyzing the formation of 5-oxoproline from any γ-glutamyl amino acid have been identified in a number of organisms [PMID 4735346, 18768907]. In the typical animal γ-glutamyl cycle, the GGC substrates are generated by the activity of γ-glutamyl transpeptidases (GGTs) on glutathione. However, even though Arabidopsis has three characterized GGT enzymes (GGT1, GGT2, and GGT4) [PMID 17316176, 17316175, 17561001], it appears that GGC does not primarily act downstream of these enzymes. Instead, it appears to act directly on glutathione and γ-glutamyl cysteine, with a preference for glutathione. Although the enzyme has a higher measured affinity for γ-glutamyl cysteine (γ-EC), based on the levels of this compound and glutathione (GSH) in the cells, it is estimated that 5.5 times more 5OP would be generated from GSH than from γ-EC. To date, the genes encoding GGC enzymes have not been identified in Arabidopsis or other plants. One candidate in Arabidopsis, a glutaminyl-cyclotransferase QCT (or QC) (At4g25270), does show a weak ability to catalyze the formation of 5-oxoproline on the N-terminal glutamic residue of peptides. However, this enzyme appears to be much more active on glutaminyl-N-terminal residues. In addition, there is no apparent loss of GGC activity in plants with a mutation in the QCT gene, indicating that this gene does not encode the active GGC in Arabidopsis. Studies in tobacco indicate that GGC is a soluble enzyme that is located in the cytoplasm, but the subcellular localization has not been confirmed in Arabidopsis.
   follows step 5
2. L-cysteinylglycine + H2O => L-cysteine + glycine (EC 3.4.13.18; RXN-6622)
   no enzyme is linked to this step in the database
3. 5-oxo-L-proline + 2 H2O + ATP => H+ + L-glutamate + phosphate + ADP (EC 3.5.2.9; 5-OXOPROLINASE-ATP-HYDROLYSING-RXN)
   enzyme: 5-oxoprolinase [Arabidopsis thaliana], encoded by AT5G37830; located in cytoplasm; evidence: PMID 18768907. Note: In Arabidopsis thaliana, only one gene, OXP1, appears to encode an active 5-oxoprolinase (5OPase) enzyme. Plants with mutations in this gene have reduced 5-oxoprolinase activity and accumulate the 5-oxoproline (5OP) substrate. They also have reduced levels of glutamate. Quantitative assays suggest that the OXP1 enzyme is responsible for up to 30% of the steady-state glutamate level in normal plants. However, despite their altered metabolite profiles, the oxp1 mutants do not have obvious morphological defects. OXP1 transcripts can be detected in all organs examined, including rosette leaves, cauline leaves, stems, flowers, siliques, and roots. The highest levels are found in flowers and the lowest levels are found in stems. The OXP1 enzyme is predicted to be located in the cytoplasm based on the PSORT and TargetP programs. In addition, a 5OPase from tobacco is found in the cytoplasm as are animal homologs.
   follows step 1, 7
4. L-glutamate + L-cysteine + ATP => γ-L-glutamyl-L-cysteine + ADP + phosphate + H+ (EC 6.3.2.2; GLUTCYSLIG-RXN)
   enzyme: glutamate-cysteine ligase [Arabidopsis thaliana], encoded by AT4G23100; located in chloroplast, chloroplast stroma; evidence: PMID 15180996, 7937837, 1112810. Note: The enzyme catalyzing the first step in the glutathione biosynthesis, i.e. glutamate-cysteine ligase has been isolated from Arabidopsis thaliana [PMID 7937837]. This step has been discussed as the rate-limiting step of the glutathione biosynthesis. The protein was recombinant expressed in E. coli and its molecular function of catalyzing the ATP-dependent formation of the dipeptide γ-glutamylcysteine from cysteine and glutamate demonstrated. The kinetic mechanism of the reaction has been described to fit a ter-reactant kinetic mechanism displaying a preferred order of substrate addition. The regulation of the enzyme appears to differ from other related eukaryotic enzymes as it undergoes a conformational change that causes modified activities in response to redox conditions and is not associated with a regulatory subunit being reported from mammalian enzymes.
   enzyme: gamma-glutamylcysteine synthetase [Lotus japonicus], encoded by ECS
   follows step 2
5. glycine + γ-L-glutamyl-L-cysteine + ATP => glutathione + ADP + phosphate + H+ (EC 6.3.2.3; GLUTATHIONE-SYN-RXN)
   enzyme: glutathione synthetase [Arabidopsis thaliana], encoded by AT5G27380; located in cytosol, chloroplast; evidence: PMID 8612643, 8914526, 15302873, 15610346, 18088327. Note: The enzyme catalyzing the second and final step in the glutathione biosynthesis, i.e. glutathione synthetase has been isolated and characterized from Arabidopsis thaliana. Glutathione synthetase is a physiological dimer and catalyzes the ATP-dependent conversion of L-γ-glutamylcysteine to glutathione. The reaction mechanism was found to follow a random ter-reactant kinetic with a preferred ordered pathway. The molecular function was confirmed by expressing and characterizing the recombinant protein in E. coli and by functional complementation of glutathione synthase deficient Saccharomyces cerevisiae and fission yeast (Schizosaccharomyces pombe). Although this enzyme can be detected in the chloroplast, it seems to be primarily located in the cytoplasm. And there is evidence that normal plant development can occur when GSH synthesis is limited to the cytosol.
6. glutathione => γ-L-glutamyl-L-cysteine (RXNQT-4306)
   no enzyme is linked to this step in the database
7. γ-L-glutamyl-L-cysteine => 5-oxo-L-proline (RXNQT-4305)
   enzyme: γ-glutamylcysteine γ-glutamyl cyclotransferase [Arabidopsis thaliana], gene not recorded; evidence: PMID 18768907, 15063747, 17261077. Note: γ-glutamyl cyclotransferases (GGCs), capable of catalyzing the formation of 5-oxoproline from any γ-glutamyl amino acid have been identified in a number of organisms [PMID 4735346, 18768907]. In the typical animal γ-glutamyl cycle, the GGC substrates are generated by the activity of γ-glutamyl transpeptidases (GGTs) on glutathione. However, even though Arabidopsis has three characterized GGT enzymes (GGT1, GGT2, and GGT4) [PMID 17316176, 17316175, 17561001], it appears that GGC does not primarily act downstream of these enzymes. Instead, it appears to act directly on glutathione and γ-glutamyl cysteine, with a preference for glutathione. Although the enzyme has a higher measured affinity for γ-glutamyl cysteine (γ-EC), based on the levels of this compound and glutathione (GSH) in the cells, it is estimated that 5.5 times more 5OP would be generated from GSH than from γ-EC. To date, the genes encoding GGC enzymes have not been identified in Arabidopsis or other plants. One candidate in Arabidopsis, a glutaminyl-cyclotransferase QCT (or QC) (At4g25270), does show a weak ability to catalyze the formation of 5-oxoproline on the N-terminal glutamic residue of peptides. However, this enzyme appears to be much more active on glutaminyl-N-terminal residues. In addition, there is no apparent loss of GGC activity in plants with a mutation in the QCT gene, indicating that this gene does not encode the active GGC in Arabidopsis. Studies in tobacco indicate that GGC is a soluble enzyme that is located in the cytoplasm, but the subcellular localization has not been confirmed in Arabidopsis.

Genes (4): AT5G37830, AT4G23100, ECS, AT5G27380
